Ornithine carbamoyltransferase (gene ARCB, UniProt Q1J5Q6, HMDBP12473); also called OTCase

Organism: Streptococcus pyogenes MGAS10750
EC: 2.1.3.3
Specific function: Reversibly catalyzes the transfer of the carbamoyl group from carbamoyl phosphate (CP) to the N(epsilon) atom of ornithine (ORN) to produce L-citrulline.
Domains: OTCace (PF00185), OTCace_N (PF02729)

Associated metabolites
Carbamoyl

Pathways
Arginine biosynthesis (map00220); Biosynthesis of amino acids (map01230); Biosynthesis of secondary metabolites (map01110); L-arginine degradation via ADI pathway

Gene Ontology
Biological process: arginine catabolic process to ornithine; arginine deiminase pathway
Cellular component: cytoplasm
Molecular function: amino acid binding; ornithine carbamoyltransferase activity

References
PMID 16636287